Complex: Dynein-1 complex, variant 13
Organism: Homo sapiens
Complex Portal accession: CPX-26382
Assembly: Heterododecamer

Multi-protein molecular motor. Dynein-1 is one of three major classes of dynein, which share a conserved motor domain that couples ATP hydrolysis with conformational changes to power intracellular retrograde movement of cargoes including vesicles and organelles along microtubules within the cytoplasm. Mutations in DYNC1H1 have been implicated in neurological disorders including an axonal form of Charcot-Marie-Tooth disease.

Properties: Roughly around 1.4MDa, Dynein-1 is composed of 12 copies of six different proteins in humans. Dynein-1 is typically composed of three types of light chains (LC) commonly shared between dyneins, and three chains specific to dynein-1, which includes the force-generating motor-domain-containing heavy chains DYNC1H1 with a ring of six ATPases associated with diverse cellular activities (AAA+) modules. The other components arise from a pool of two LC-intermediates, DYNC1LI1/2, four LCs DYNLRB1/2, DYNLL1/2, DYNLT1/3, and two different intermediate chains (ICs), DYNC1I1 and DYNC1I2. The Light ICs serve as a major binding interface for cargo-adaptor proteins, the ICs interact with dynactin (CPX-26352) while the LCs are reported to bind to distinct cargo protein subsets to create diversity in cargo-dynein interactions.

Gene Ontology: cytoskeletal motor activity (GO:0003774); cytoplasmic dynein complex (GO:0005868); minus-end-directed microtubule motor activity (GO:0008569); positive regulation of intracellular transport (GO:0032388)

Components:
- DYNC1I1 (Cytoplasmic dynein 1 intermediate chain 1, UniProt O14576), 2 copies
- DYNC1LI2 (Cytoplasmic dynein 1 light intermediate chain 2, UniProt O43237), 2 copies
- DYNLT3 (Dynein light chain Tctex-type 3, UniProt P51808), 2 copies
- DYNC1H1 (Cytoplasmic dynein 1 heavy chain 1, UniProt Q14204), 2 copies
- DYNLL2 (Dynein light chain 2, cytoplasmic, UniProt Q96FJ2), 2 copies
- DYNLRB1 (Dynein light chain roadblock-type 1, UniProt Q9NP97), 2 copies

Disease: CHARCOT-MARIE-TOOTH DISEASE, AXONAL, TYPE 2O [MIM:614228; MONDO:0018993]: An axonal form of Charcot-Marie-Tooth disease, a disorder of the peripheral nervous system, characterized by progressive weakness and atrophy, initially of the peroneal muscles and later of the distal muscles of the arms. Charcot-Marie-Tooth disease is classified in two main groups on the basis of electrophysiologic properties and histopathology: primary peripheral demyelinating neuropathies (designated CMT1 when they are dominantly inherited) and primary peripheral axonal neuropathies (CMT2). Neuropathies of the CMT2 group are characterized by signs of axonal degeneration in the absence of obvious myelin alterations, normal or slightly reduced nerve conduction velocities, and progressive distal muscle weakness and atrophy.
PDB structures: 5OWO, 6F1V
Evidence: biological system reconstruction evidence based on paralogy evidence used in manual assertion (ECO:0005546)
References: PMID 24986880, PMID 29662141, PMID 33957056, PMID 30016153, PMID 35006274, PMID 36973253